Phosphatidylethanolamine biosynthesis in Syntrophus aciditrophicus (strain SB)

Class: Phospholipid metabolism

Sub-pathway: phosphatidylethanolamine from CDP-diacylglycerol
Step 2 of 2: Phosphatidylserine decarboxylase proenzyme, gene psd (SYNAS_15940), UniProt Q2LTR6, EC 4.1.1.65
  a 1,2-diacyl-sn-glycero-3-phospho-L-serine + H(+) = a 1,2-diacyl-sn-glycero-3-phosphoethanolamine + CO2 [RHEA:20828]
  Cofactors: pyruvate
  Location: Cell membrane; Peripheral membrane protein
  Function: Catalyzes the formation of phosphatidylethanolamine (PtdEtn) from phosphatidylserine (PtdSer).
  Evidence for the pathway: by sequence model
